Candidate Homo sapiens genes, from OCR of the figure and alias matching: MMP2, MMP9, DAB2IP

Caption: As an upstream factor of SP1, BMAL1 facilitated DNMT1 and DAB2IP, respectively, and then promoted migration and invasion of trophoblasts via MMP2 and MMP9. Additionally, the deregulation of the BMAL1-mediated pathway in RSA can be rescued by progesterone.
Paper: BMAL1 facilitates trophoblast migration and invasion via SP1-DNMT1/DAB2IP pathway in recurrent spontaneous abortion. Shang Li, et al. Oncotarget. 2017 Oct 27;8(52):89451-89464. PMC5685683, Figure 6
Pathway figure: BMAL1 facilitates trophoblast migration and invasion via SP1-DNMT1/DAB2IP pathway in recurrent spontaneous abortion
